Spironolactone
Homo sapiens, Comparative Toxicogenomics Database, MeSH D013148

Spironolactone results in increased expression of mRNA:
- GREB1, MYBL1, SGK1 (PMID 33405908)
- ABCB1 (PMID 21459122)
- CYP3A4 (PMID 12505310)
- TFF1 (PMID 35307500)

Spironolactone results in increased expression of protein:
- ABCB1 (PMID 21459122)
- IL1B (PMID 16528473)
- PLAT (PMID 12424430)
- REN (PMID 20016520)

Spironolactone results in increased activity of protein:
- CASP3, CASP7 (PMID 22700542)
- NR3C2 (PMID 15780662)

Spironolactone results in decreased expression of protein:
- NPPA, NPPB (PMID 11300427)
- SERPINE1 (PMID 12424430)

Spironolactone results in decreased activity of protein:
- ABCB11 (PMID 24014644)
- CYP2C8 (PMID 15601807)

Spironolactone results in decreased expression of protein modified form:
- COL3A1 (PMID 15842549)
- NPPA (PMID 9595286)

Spironolactone results in increased expression of protein modified form:
- AGT (PMID 7357812)

Spironolactone binds to protein:
- AR (PMID 14751673)

Spironolactone results in decreased expression of protein alternative form:
- COL3A1 (PMID 11300427)

Interactions in context:
- Ketoconazole inhibits the reaction [Spironolactone results in increased expression of ABCB1 protein] (PMID 21459122)
- NR1I2 affects the reaction [Spironolactone results in increased expression of ABCB1 protein] (PMID 21459122)
- Spironolactone inhibits the reaction [ABCB11 protein results in increased transport of Taurocholic Acid] (PMID 24014644)
- Spironolactone inhibits the reaction [[Dexamethasone co-treated with Rosiglitazone co-treated with 1-Methyl-3-isobutylxanthine co-treated with INS protein] results in increased expression of and results in increased secretion of ADIPOQ protein] (PMID 29782964)
- Spironolactone inhibits the reaction [Aldosterone results in increased expression of ALPL mRNA] (PMID 29149346)
- Spironolactone inhibits the reaction [[6-fluorotestosterone co-treated with Norgestrel] binds to and results in increased activity of AR protein] (PMID 33049310)
- Spironolactone inhibits the reaction [Metribolone binds to and results in increased activity of AR protein] (PMID 15589981)
- Spironolactone inhibits the reaction [Metribolone results in increased activity of AR protein] (PMID 10053169, 18324785)
- Spironolactone inhibits the reaction [Stanozolol binds to and results in increased activity of AR protein] (PMID 29162470)
- Palmitic Acid promotes the reaction [Spironolactone results in increased activity of CASP3 protein] (PMID 22700542)
- Palmitic Acid promotes the reaction [Spironolactone results in increased activity of CASP7 protein] (PMID 22700542)
- Spironolactone inhibits the reaction [[Tetradecanoylphorbol Acetate co-treated with Lipopolysaccharides] results in increased expression of CSF2 protein] (PMID 17051331)
- Spironolactone inhibits the reaction [[Dexamethasone co-treated with Rosiglitazone co-treated with 1-Methyl-3-isobutylxanthine co-treated with INS protein] results in increased expression of FABP4 protein] (PMID 29782964)
- Fulvestrant inhibits the reaction [Spironolactone results in increased expression of GREB1 mRNA] (PMID 33405908)
- Spironolactone inhibits the reaction [[Tetradecanoylphorbol Acetate co-treated with Lipopolysaccharides] results in increased expression of IFNG protein] (PMID 17051331)
- Spironolactone inhibits the reaction [[Tetradecanoylphorbol Acetate co-treated with Lipopolysaccharides] results in increased expression of IL10 protein] (PMID 17051331)
- [Spironolactone co-treated with Lipopolysaccharides] results in increased expression of IL1B protein (PMID 16528473)
- Spironolactone inhibits the reaction [[Tetradecanoylphorbol Acetate co-treated with Lipopolysaccharides] results in increased expression of IL2 protein] (PMID 17051331)
- Spironolactone inhibits the reaction [[Tetradecanoylphorbol Acetate co-treated with Lipopolysaccharides] results in increased expression of IL6 protein] (PMID 17051331)
- Fulvestrant inhibits the reaction [Spironolactone results in increased expression of MYBL1 mRNA] (PMID 33405908)
- [Carvedilol co-treated with temocapril hydrochloride co-treated with Spironolactone co-treated with Aspirin] affects the expression of NPPB protein (PMID 21378469)
- Spironolactone binds to and results in increased activity of NR1I2 protein (PMID 16054614, 33049310)
- Spironolactone inhibits the reaction [Aldosterone affects the ubiquitination of NR3C2 protein] (PMID 22798426)
- Spironolactone inhibits the reaction [Aldosterone results in increased activity of NR3C2 protein] (PMID 29149346)
- Spironolactone inhibits the reaction [Aldosterone results in increased expression of OLR1 mRNA] (PMID 20508287)
- Spironolactone inhibits the reaction [Aldosterone results in increased expression of OLR1 protein] (PMID 20508287)
- PON3 protein results in increased hydrolysis of Spironolactone (PMID 15772423)
- [Clonidine co-treated with Spironolactone] results in decreased expression of REN protein (PMID 12014310)
- REN protein results in decreased susceptibility to Spironolactone (PMID 6998872)
- Fulvestrant inhibits the reaction [Spironolactone results in increased expression of SGK1 mRNA] (PMID 33405908)
- Spironolactone inhibits the reaction [SLC22A1 protein results in increased uptake of 1-Methyl-4-phenylpyridinium] (PMID 21641380)
- Spironolactone inhibits the reaction [SLC22A2 protein results in increased uptake of 4-(4-dimethylaminostyryl)-1-methylpyridinium] (PMID 21599003)
- Spironolactone inhibits the reaction [SLC22A3 protein results in increased uptake of 1-Methyl-4-phenylpyridinium] (PMID 21641380)
- Spironolactone inhibits the reaction [SLC22A4 protein results in increased uptake of Tetraethylammonium] (PMID 21641380)
- Spironolactone inhibits the reaction [SLC22A5 protein results in increased uptake of Carnitine] (PMID 21641380)
- Spironolactone inhibits the reaction [Lipopolysaccharides results in increased expression of TNF protein] (PMID 16528473)
- Spironolactone inhibits the reaction [[Tetradecanoylphorbol Acetate co-treated with Lipopolysaccharides] results in increased expression of TNF protein] (PMID 17051331)

Effects on cell and tissue processes:
- Spironolactone results in increased apoptotic process, in Leukocytes, Mononuclear, Cells, Cultured (PMID 16528473)
- Spironolactone results in increased apoptotic process, in Leukocytes, Mononuclear (PMID 17051331)
- Spironolactone affects cellular response to UV-B, in HaCaT Cells (PMID 33562002)
- [Spironolactone affects cellular response to UV-B] which results in decreased nucleotide-excision repair, in HaCaT Cells (PMID 33562002)
- [[Spironolactone affects cellular response to UV-B] which results in decreased nucleotide-excision repair] which results in increased abundance of Pyrimidine Dimers, in HaCaT Cells (PMID 33562002)
- [Spironolactone affects cellular response to UV-B] which results in increased positive regulation of apoptotic process, in HaCaT Cells (PMID 33562002)
- Spironolactone results in decreased glomerular filtration, in Kidney (PMID 1103606)
- Spironolactone results in decreased glomerular filtration, in Kidney Glomerulus (PMID 18382267)
- Spironolactone inhibits the reaction [Aldosterone results in increased mineralocorticoid receptor signaling pathway], in Muscle, Smooth, Vascular, Cells, Cultured (PMID 29149346)
- Spironolactone inhibits the reaction [Aldosterone results in increased negative regulation of cell population proliferation], in Liver, Cell Line, Tumor (PMID 29149346)
- [Spironolactone co-treated with Rosiglitazone co-treated with 1-Methyl-3-isobutylxanthine co-treated with INS protein] results in increased negative regulation of fat cell differentiation, in Subcutaneous Fat, Stem Cells, Cells, Cultured (PMID 29782964)
- Spironolactone inhibits the reaction [[Dexamethasone co-treated with Rosiglitazone co-treated with 1-Methyl-3-isobutylxanthine co-treated with INS protein] results in increased positive regulation of lipid storage], in Subcutaneous Fat, Stem Cells, Cells, Cultured (PMID 29782964)
- Spironolactone results in increased positive regulation of urine volume, in Kidney (PMID 6986745)
- [Nifedipine co-treated with Spironolactone co-treated with Lisinopril] results in decreased regulation of blood pressure, in Blood Vessels (PMID 8723367)
- [Propranolol co-treated with Spironolactone] results in decreased regulation of blood pressure, in Cardiovascular System (PMID 764929)
- Spironolactone inhibits the reaction [Hydrocortisone results in increased regulation of blood pressure], in Cardiovascular System (PMID 3463439)
- Spironolactone results in decreased regulation of blood pressure, in Cardiovascular System (PMID 15674406, 15842549, 18382267)
- Spironolactone results in decreased regulation of blood pressure, in Blood Vessels (PMID 369652)
- Spironolactone results in decreased regulation of heart rate, in Heart (PMID 9302344)
- [Clonidine co-treated with Spironolactone] results in increased renal sodium excretion, in Kidney (PMID 12014310)
- [Furosemide co-treated with Spironolactone] results in increased renal sodium excretion, in Urine (PMID 844248)
- Spironolactone results in increased renal sodium excretion, in Urine (PMID 19732095, 7015845, 9595286)
- [[Aroclors co-treated with Glutathione co-treated with Uridine Diphosphate Glucuronic Acid co-treated with Phosphoadenosine Phosphosulfate] results in increased xenobiotic metabolic process] inhibits the reaction [Aroclors results in increased susceptibility to Spironolactone], in Bone and Bones, Cell Line, Tumor (PMID 29162470)
- [[Aroclors co-treated with Glutathione co-treated with Uridine Diphosphate Glucuronic Acid co-treated with Phosphoadenosine Phosphosulfate] results in increased xenobiotic metabolic process] inhibits the reaction [[Aroclors results in increased susceptibility to Spironolactone] which results in increased activity of ESR1 protein], in Bone and Bones, Cell Line, Tumor (PMID 29162470)
- [Aroclors results in increased xenobiotic metabolic process] inhibits the reaction [Spironolactone inhibits the reaction [Stanozolol binds to and results in increased activity of AR protein]], in Bone and Bones, Cell Line, Tumor (PMID 29162470)
- [Aroclors results in increased xenobiotic metabolic process] which results in increased susceptibility to Spironolactone, in Bone and Bones, Cell Line, Tumor (PMID 29162470)
- [[Aroclors results in increased xenobiotic metabolic process] which results in increased susceptibility to Spironolactone] which results in increased activity of ESR1 protein, in Bone and Bones, Cell Line, Tumor (PMID 29162470)
